A drug group

[Class]
Musculo-skeletal system agent

Name of this drug group: Curare alkaloid
KEGG drug group DG01740

[Members]
D01215  Alcuronium chloride (JAN/USAN/INN)
Tubocurarine
C07547  Tubocurarine
D02207  Tubocurarine chloride (USP); Tubocurarine chloride hydrate (JAN)
D08655  Tubocurarine chloride (INN)
D07272  Dimethyltubocurarine (BAN)

[Comment]
ATC code: M03AA
